Pathway figure: AIM2 regulation in OSCC, CSCC, GS, and OS independent of inflammasome
Paper: The Role of AIM2 in Cancer Development: Inflammasomes and Beyond. Lina Sui, et al. J Cancer. 2025;16(1). PMC11660123, F4
Possible Homo sapiens genes, matched automatically to the figure's text: AIM2, AKT1, AKT2, AKT3, NFKB1, MTOR, PIK3CA, PIK3CB, PIK3CD, PIK3CG, PIK3R3, PIK3R4, PIK3R5, PIK3R6, PIK3R1, PIK3R2, GNAS, GNAL, ITK, SLC22A3

Caption: Mechanisms of AIM2 regulation in OSCC, CSCC, GS, and OS independent of inflammasome. AIM2 has been shown to play a role in promoting cancer cell proliferation through activation of the NF-κB signaling pathway, as well as enhancing cancer cell viability and inhibiting apoptosis. This ultimately leads to the promotion of cancer cell invasion and the development of EMT, thereby contributing to the progression of OSCC and CSCC. Conversely, in GS, AIM2 has been found to inhibit cell growth and migration by suppressing AKT phosphorylation. Additionally, in OS, AIM2 can inactivate the PI3K/AKT/mTOR pathway, leading to inhibition of proliferation, invasion, and migration of osteosarcoma cells, as well as promotion of apoptosis, ultimately hindering the progression of OS
